Pathway figure: The mechanism of miR-34 in EMT
Paper: MicroRNA-34 family: a potential tumor suppressor and therapeutic candidate in cancer. Lu Zhang, et al. J Exp Clin Cancer Res. 2019;38:53. PMC6360685, Fig. 2
Possible Homo sapiens genes, matched automatically to the figure's text: MDM4, TGFBR1, SMAD4, SMAD3, CTNNB1, LEF1, STAT3, JAG1

Caption: Schematic of the mechanism of miR-34 in EMT. There are two feedback loops. One is the miR-34a-p53 loop, they reinforce each other to regulate EMT. Another loop consists of miR-34a, IL-6R and STAT3, the decrease of miR-34a in cancer can induce the expression of IL-6R which increases the activity of STAT3, meanwhile STAT3 further represses miR-34a expression. Among this process, IL-6R is essential for EMT. Interestingly, p53 connects this two important loops. In addition, miR-34a regulates EMT via some vital EMT-EFs, such as SNAIL, ZEB and SLUG. Furthermore, some EMT-associated signal pathways are also the agencies between miR-34a and EMT. For example, miR-34a inhibits the expression of NOTCH and JAG1 to regulate the NOTCH pathway, the WNT pathway also is represses by miR-34a via decreasing the expression of β-catenin, LEF1 and WNT, miR-34a also can reduces the activity of TGF-β/SMAD pathway by suppressing the expression of TGF-βR1, SMAD4 and p-SMAD3. Through these essential signal pathways, miR-34a achieves the modulation of EMT
